Olfr1087 (MGI:MGI:3030921)
GO-CAM causal activity model. Organism: Mus musculus.

Annotated activities:
- Or8k3b acts causally upstream of or within sensory perception of smell [PMID 14611657]
- Or8k3b acts causally upstream of or within G protein-coupled receptor signaling pathway [PMID 14611657]
- Or8k3b has olfactory receptor activity [PMID 14611657]
Other statements:
- Or8k3b (located in membrane) [PMID 14611657]